Aspirin
Caenorhabditis elegans, Comparative Toxicogenomics Database, MeSH D001241

Aspirin results in increased expression of mRNA:
- sod-1, sod-2, sod-3 (PMID 38840409)

Aspirin results in decreased expression of mRNA:
- hsp-16.2 (PMID 38840409)

Aspirin results in increased expression of protein:
- sod-3 (PMID 38840409)

Effects on cell and tissue processes:
- Aspirin affects determination of adult lifespan, in Body Regions (PMID 38840409)
- Aspirin results in increased musculoskeletal movement, in Body Regions, Head (PMID 38840409)
- Aspirin results in increased negative regulation of reactive oxygen species biosynthetic process, in Body Regions (PMID 38840409)
- Aspirin results in increased positive regulation of cellular response to heat, in Body Regions (PMID 38840409)
- Aspirin results in increased positive regulation of pharyngeal pumping, in Pharynx, Pharyngeal Muscles (PMID 38840409)
